# N1,N5,N10-Triferuloyl spermidine
KEGG compound C18071

Properties
Formula: C37H43N3O9
Exact mass: 673.2999
Mol weight: 673.75

Reactions
N1,N5,N10-Tricaffeoyl spermidine <=> N1,N5,N10-Triferuloyl spermidine (R08985, EC 2.1.1.-)
N1,N5,N10-Triferuloyl spermidine <=> N1,N5,N10-Tri(hydroxyferuloyl) spermidine (R08986, EC 1.14.13.-)

Pathways
Phenylpropanoid biosynthesis (map00940)
Biosynthesis of secondary metabolites (map01110)

Cross-references
PubChem: 96024289
NIKKAJI: J1.954.618G
